MNXR163017: 2 4 6 dinitrotoluene meisenheimer dihydrideTNT derived hydroxylamines condensation

Reaction: nitrite (MNXM107) + N 2 methyl 3 5 dinitrophenyl 4 methyl 3 5 dinitroaniline (MNXM1091709) + H2O (WATER) = 2 Hydroxylamino 4 6 dinitrotoluene (MNXM1091699) + 2 4 6 trinitrotoluene Meisenheimer dihydride complex (MNXM1094297)
Not balanced or not checked.
Compounds:
- nitrite (MNXM107; chebi:16301), NO2, charge -1, SMILES O=N[O-]
- N 2 methyl 3 5 dinitrophenyl 4 methyl 3 5 dinitroaniline (MNXM1091709; biggM:2m35mdntha)
- H2O (WATER; mnx:WATER), H2O, charge 0, SMILES [H]O[H]
- 2 Hydroxylamino 4 6 dinitrotoluene (MNXM1091699; biggM:2hadnt)
- 2 4 6 trinitrotoluene Meisenheimer dihydride complex (MNXM1094297; biggM:tntmdh)

The same reaction in each source database:
- BiGG TNTHAC2 (2 4 6 dinitrotoluene meisenheimer dihydrideTNT derived hydroxylamines condensation): H2O H2O + Nitrite + N  2 methyl 3 5 dinitrophenyl  4 methyl 3 5 dinitroaniline = 2 Hydroxylamino 4 6 dinitrotoluene + 2 4 6 trinitrotoluene  Meisenheimer dihydride complex
